Caption: Drugs for the prevention and treatment of DCM by regulating TGF-β signaling pathway to inhibit MF
Paper: The role of myocardial fibrosis in the diabetic cardiomyopathy. Jinghui Sun, et al. Diabetol Metab Syndr. 2025;17(NA). PMC12186413, F2
Pathway figure: Myocardial fibrosis in the diabetic cardiomyopathy
